Reaction: H2O + Sphingomyelin <-> Ceramide 1-phosphate + Choline (SABIO-RK)
Pathways: Metabolic pathways; Sphingolipid metabolism
KEGG Reaction: R02542